An enzyme

Reaction
- alpha-pinene oxide = (Z)-2-methyl-5-isopropylhexa-2,5-dienal

Reactions in KEGG
- alpha-Pinene-oxide <=> (Z)-2-Methyl-5-isopropylhexa-2,5-dienal (R04040)

Substrates
- alpha-pinene oxide

Products
- (Z)-2-methyl-5-isopropylhexa-2,5-dienal

Pathways
- Pinene, camphor and geraniol degradation (map00907)

The enzyme described above: alpha-pinene-oxide decyclase
EC 5.5.1.10
Class: Isomerases > Intramolecular lyases > Intramolecular lyases (only sub-subclass identified to date)
Systematic name: alpha-pinene-oxide lyase (ring-opening)
Also called: alpha-pinene oxide lyase; alpha-pinene-oxide lyase (decyclizing)

Comment
- Both rings of pinene are cleaved in the reaction.

Orthologs
- alpha-pinene-oxide decyclase (K26397)

History
- EC 5.5.1.10 created 1990

References
- Griffiths ET et al. Purification and properties of alpha-pinene oxide lyase from Nocardia sp. strain P18.3. J Bacteriol 169:4980-3 (1987) PMID:3667522
